# berbamunine synthase
KEGG ortholog K13387
Symbol: CYP80A1
EC: 1.14.19.66

[Reactions catalysed]
- (S)-N-Methylcoclaurine + (R)-N-Methylcoclaurine + [Reduced NADPH---hemoprotein reductase] + Oxygen <=> Berbamunine + [Oxidized NADPH---hemoprotein reductase] + 2 H2O (R04694)
- (S)-Coclaurine + (R)-N-Methylcoclaurine + [Reduced NADPH---hemoprotein reductase] + Oxygen <=> 2'-Norberbamunine + [Oxidized NADPH---hemoprotein reductase] + 2 H2O (R05210)
- 2 (R)-N-Methylcoclaurine + [Reduced NADPH---hemoprotein reductase] + Oxygen <=> Guattegaumerine + [Oxidized NADPH---hemoprotein reductase] + 2 H2O (R05215)

[Pathways]
- Isoquinoline alkaloid biosynthesis (map00950)
- Biosynthesis of secondary metabolites (map01110)

[Functional classification]
- KEGG Orthology (KO) > Brite Hierarchies > Protein families: metabolism > Cytochrome P450
- Enzymes > 1. Oxidoreductases > 1.14  Acting on paired donors, with incorporation or reduction of molecular oxygen > 1.14.19  With oxidation of a pair of donors resulting in the reduction of O2 to two molecules of water > 1.14.19.66  berbamunine synthase
- Cytochrome P450 > Cytochrome P450, plant type > CYP80 family

[Cross-references]
- RN: R04694 R05210 R05215
- GO: 0047054

[References]
- Kraus PF and Kutchan TM. Molecular cloning and heterologous expression of a cDNA encoding berbamunine synthase, a C--O phenol-coupling cytochrome P450 from the higher plant Berberis stolonifera. Proc Natl Acad Sci U S A 92:2071-5 (1995) PMID:7892226
